AMP biosynthesis via de novo pathway in Aspergillus fischeri (strain ATCC 1020 / DSM 3700 / CBS 544.65 / FGSC A1164 / JCM 1740 / NRRL 181 / WB 181) (Neosartorya fischeri)

Class: Purine metabolism

Sub-pathway: AMP from IMP
Step 1 of 2: Adenylosuccinate synthetase, gene NFIA_009950, UniProt A1D1M2, EC 6.3.4.4
  IMP + L-aspartate + GTP = N(6)-(1,2-dicarboxyethyl)-AMP + GDP + phosphate + 2 H(+) [RHEA:15753]
  Cofactors: Mg(2+)
  Location: Cytoplasm
  Evidence for the pathway: by sequence model
